Organism: Rattus norvegicus
Source: iPTMnet
Note: the organism is that of the substrates

Substrates (phosphorylation sites) (3):
- Fos (Fos proto-oncogene, AP-1 transcription factor subunit): S362 (UniProt); PMID 17223854
- Creb1 (cAMP responsive element binding protein 1): S119 (UniProt); PMID 1646483
- Nr4a1 (nuclear receptor subfamily 4, group A, member 1): S350 (UniProt); PMID 8227042

Enzyme: RPS6KA3
